Data on one enzyme class from the literature (BRENDA)

Natural substrates and products:
- L-idonate + NAD(P)+ <=> 5-dehydrogluconate + NAD(P)H (specific oxidation of L-idonate with NAD+ as cofactor, involved in the degradation of L-idonate to form D-gluconate); Escherichia coli [Bausch 1998]
- L-idonate + NAD+ -> 5-dehydro-D-gluconate + NADH + H+ (the enzyme is part of the D-glucuronic acid catabolism); Aspergillus niger, Aspergillus niger ATCC 1015, Aspergillus niger CBS 113.46 [Kuivanen 2017]
- L-idonate + NADP+ -> 5-dehydro-D-gluconate + NADPH (role in the control of the intracellular concentration of gluconate); Acetobacter aceti, Gluconobacter oxydans, Gluconobacter cerinus, Gluconacetobacter liquefaciens, Gluconobacter sphaericus, Gluconobacter gluconicus, Gluconobacter roseus, Gluconobacter albidus, Frateuria aurantia [Chiyonobu 1975]
- L-idonate + NADP+ <=> 5-dehydro-D-gluconate + NADPH; Gluconobacter oxydans [Adachi 1979]
- L-idonate + NADP+ <=> 5-dehydro-D-gluconate + NADPH (the enzyme is involved in the biosynthesis of L-tartaric acid from ascorbic acid, pathway overview); Vitis vinifera, Vitis californica, Ampelopsis glandulosa var. brevipedunculata [DeBolt 2006]
- L-idonate + NADP+; comment, then products: highly specific for L-idonate 5-dehydro-D-gluconate + NADPH; Fusarium sp. [Takagi 1962]

Substrates and products:
- 5-dehydro-D-gluconate + NADH + H+ -> L-idonate + NAD+; Aspergillus niger, Aspergillus niger ATCC 1015, Aspergillus niger CBS 113.46 [Kuivanen 2017]
- 5-keto-D-fructose + NADP+ -> ? + NADPH (low activity); Gluconobacter oxydans [Adachi 1979]
- D-gluconate + NADP+ <=> ? + NADPH; Gluconobacter oxydans [Adachi 1979]
- L-idonate + NAD+ -> 5-dehydro-D-gluconate + NADH + H+; Aspergillus niger, Aspergillus niger ATCC 1015, Aspergillus niger CBS 113.46 [Kuivanen 2017]
- L-idonate + NAD+ -> 5-dehydro-D-gluconate + NADH + H+ (the enzyme has a strict requirement for NAD+/NADH); Aspergillus niger, Aspergillus niger ATCC 1015, Aspergillus niger CBS 113.46 [Kuivanen 2017]
- L-idonate + NADP+ <=> 5-dehydro-D-gluconate + NADPH (product: i.e. 5-keto-D-gluconic acid); Vitis vinifera, Vitis californica, Ampelopsis glandulosa var. brevipedunculata [DeBolt 2006]
- L-idonate + NADP+ highly specific for L-idonate; products: 5-dehydro-D-gluconate + NADPH; Fusarium sp. [Takagi 1962]

Cofactors:
- NAD+ (strict requirement for NAD+/NADH as cofactors); Aspergillus niger [Kuivanen 2017]
- NAD+ (the enzyme has a strict requirement for NAD+/NADH); Aspergillus niger [Kuivanen 2017]
- NADH (preferred cofactor); Escherichia coli [Bausch 1998]
- NADH (strict requirement for NAD+/NADH as cofactors); Aspergillus niger [Kuivanen 2017]
- NADH (the enzyme has a strict requirement for NAD+/NADH); Aspergillus niger [Kuivanen 2017]
- NADP+; Vitis vinifera, Vitis californica, Ampelopsis glandulosa var. brevipedunculata [DeBolt 2006]
- NADPH; Acetobacter aceti, Gluconobacter oxydans, Gluconobacter cerinus, Gluconacetobacter liquefaciens, Gluconobacter sphaericus, Gluconobacter gluconicus, Gluconobacter roseus, Gluconobacter albidus, Frateuria aurantia, Fusarium sp., Vitis vinifera, Vitis californica, Ampelopsis glandulosa var. brevipedunculata [Chiyonobu 1975, Adachi 1979, Takagi 1962, DeBolt 2006]
- NADPH (less effective than NAD+); Escherichia coli [Bausch 1998]

Metals and ions:
- Mn2+ (slight activation at 1 mM); Gluconobacter oxydans [Adachi 1979]

Inhibitors (-):
- Cd2+; Gluconobacter oxydans [Adachi 1979]
- Cs2+; Gluconobacter oxydans [Adachi 1979]
- Cu2+; Gluconobacter oxydans [Adachi 1979]
- Cu2+ strong inhibition at 1 mM; Fusarium sp. [Takagi 1962]
- Hg2+; Gluconobacter oxydans [Adachi 1979]
- Ni2+; Gluconobacter oxydans [Adachi 1979]
- p-chloromercuribenzoate; Gluconobacter oxydans [Adachi 1979]
- p-chloromercuribenzoate strong inhibition at 0.01 mM; Fusarium sp. [Takagi 1962]
- Sn2+; Gluconobacter oxydans [Adachi 1979]

KM:
- 0.006 mM for NADPH; Gluconobacter oxydans [Adachi 1979]
- 0.02 mM for NADP+; Gluconobacter oxydans [Adachi 1979]
- 0.9 mM for 5-Keto-D-gluconate; Gluconobacter oxydans [Adachi 1979]
- 1 mM for L-Idonate; Escherichia coli [Bausch 1998]
- 12.5 mM for 5-Dehydro-D-gluconate (pH 8.5, 30°C, recombinant enzyme); Vitis vinifera [DeBolt 2006]
- 2.2 mM for L-Idonate (pH 5.4, 30°C, recombinant enzyme); Vitis vinifera [DeBolt 2006]
- 20 mM for D-gluconate; Gluconobacter oxydans [Adachi 1979]
- 30.9 mM for L-Idonate (pH 7, temperature not specified in the publication); Aspergillus niger [Kuivanen 2017]
- 30.9 mM for L-Idonate (pH 8, temperature not specified in the publication); Aspergillus niger [Kuivanen 2017]
- 8.4 mM for 5-Dehydro-D-gluconate (pH 7, temperature not specified in the publication); Aspergillus niger [Kuivanen 2017]
- 8.4 mM for 5-Dehydro-D-gluconate (pH 8, temperature not specified in the publication); Aspergillus niger [Kuivanen 2017]

kcat:
- 5.5 s-1 for L-Idonate (pH 7, temperature not specified in the publication); Aspergillus niger [Kuivanen 2017]
- 5.5 s-1 for L-Idonate (pH 8, temperature not specified in the publication); Aspergillus niger [Kuivanen 2017]
- 7.2 s-1 for 5-Dehydro-D-gluconate (pH 7, temperature not specified in the publication); Aspergillus niger [Kuivanen 2017]
- 7.2 s-1 for 5-Dehydro-D-gluconate (pH 8, temperature not specified in the publication); Aspergillus niger [Kuivanen 2017]

kcat/KM:
- 0.178 mM-1 s-1 for L-Idonate (pH 8, temperature not specified in the publication); Aspergillus niger [Kuivanen 2017]
- 0.857 mM-1 s-1 for 5-Dehydro-D-gluconate (pH 7, temperature not specified in the publication); Aspergillus niger [Kuivanen 2017]

Specific activity:
- in vivo activity, feeding experiments, overview; Vitis vinifera [DeBolt 2006]
- 0.04 µmol/min/mg (with NADPH as cofactor); Escherichia coli [Bausch 1998]
- 0.05 µmol/min/mg (with NADH as cofactor); Escherichia coli [Bausch 1998]
- 69.7 µmol/min/mg; Gluconobacter oxydans [Adachi 1979]

Function:
- metabolism (the enzyme is part of the D-glucuronic acid catabolism); Aspergillus niger [Kuivanen 2017]
- physiological function (GluE deletion results in reduced growth and cessation of the D-glucuronic acid catabolism); Aspergillus niger [Kuivanen 2017]

Source tissue:
- cell culture; Acetobacter aceti, Gluconobacter oxydans, Gluconobacter cerinus, Gluconacetobacter liquefaciens, Gluconobacter sphaericus, Gluconobacter gluconicus, Gluconobacter roseus, Gluconobacter albidus, Frateuria aurantia, Fusarium sp. [Chiyonobu 1975, Adachi 1979, Takagi 1962]
- culture condition:L-idonate-grown cell (induction of enzyme synthesis by L-idonate containing culture medium); Escherichia coli [Bausch 1998]
- fruit; Vitis vinifera, Vitis californica, Ampelopsis glandulosa var. brevipedunculata [DeBolt 2006]
- leaf (young); Vitis vinifera, Vitis californica, Ampelopsis glandulosa var. brevipedunculata [DeBolt 2006]

Subunits:
- tetramer (4 * 25000, SDS-PAGE); Gluconobacter oxydans [Adachi 1979]

Molecular weight:
- 110000 Da (gel filtration); Gluconobacter oxydans [Adachi 1979]
- 25000 Da (4 * 25000, SDS-PAGE); Gluconobacter oxydans [Adachi 1979]

pH optimum:
- 10 (D-gluconate oxidation); Gluconobacter oxydans [Adachi 1979]
- 5.4 (forward, oxidation reaction); Vitis vinifera, Vitis californica, Ampelopsis glandulosa var. brevipedunculata [DeBolt 2006]
- 5.5 (5-keto-D-gluconate reduction); Gluconobacter oxydans [Adachi 1979]
- 8.5 (reverse, reduction reaction); Vitis vinifera, Vitis californica, Ampelopsis glandulosa var. brevipedunculata [DeBolt 2006]

Temperature optimum:
- 30 °C (assay at); Vitis vinifera, Vitis californica, Ampelopsis glandulosa var. brevipedunculata [DeBolt 2006]
- 50 °C; Gluconobacter oxydans [Adachi 1979]

pH stability:
- 5-6 (80% of maximal activity within); Gluconobacter oxydans [Adachi 1979]

Stability:
- highly unstable, 75% loss of activity within a few days, stabilizing agents during purification: D-gluconate, 5-keto-D-gluconate; Gluconobacter oxydans [Adachi 1979]

Storage:
- -20°C, loss of activity within 1 week; Fusarium sp. [Takagi 1962]

Crystal structure:
- 55% ammonium sulfate precipitation; Gluconobacter oxydans [Adachi 1979]

Cloning:
- expression in Escherichia coli TOP10 cells; Aspergillus niger [Kuivanen 2017]
- expression in Saccharomyces cerevisiae; Aspergillus niger [Kuivanen 2017]
- gene 1029130, DNA and amino acid sequence determination and analysis, expression in Escherichia coli strain BL21(DE3); Vitis vinifera, Vitis californica, Ampelopsis glandulosa var. brevipedunculata [DeBolt 2006]
- overexpression in Escherichia coli; Escherichia coli [Bausch 1998]

Purification:
- partial; Fusarium sp. [Takagi 1962]
- recombinant enzyme from Escherichia coli strain BL21(DE3); Vitis vinifera, Vitis californica, Ampelopsis glandulosa var. brevipedunculata [DeBolt 2006]
- to homogeneity, crystalline, chromatography techniques; Gluconobacter oxydans [Adachi 1979]

KM (mM):
- 1.1 5-Keto-D-gluconate; Fusarium sp. [Takagi 1962]

Organism:
- strain no. 125; Fusarium sp. [Takagi 1962]

Temperature Stability [°C]:
- 50 complete inactivation within 5 min; Fusarium sp. [Takagi 1962]

pH Optimum:
- 6.5 7.4 L-idonate formation; Fusarium sp. [Takagi 1962]

Enzyme: EC 1.1.1.264: L-idonate 5-dehydrogenase.
Synonyms: EC 1.1.1.128, GluE, idonate 5-dehydrogenase, L-IdnDH, L-idonate dehydrogenase
BRENDA pathways: ketogluconate metabolism
MetaCyc pathways: L-ascorbate degradation IV; L-idonate degradation
Protein:
- Acetobacter aceti, Frateuria aurantia, Gluconacetobacter liquefaciens, Gluconobacter albidus, Gluconobacter cerinus, Gluconobacter gluconicus, Gluconobacter oxydans, Gluconobacter roseus, Gluconobacter sphaericus, Fusarium sp., Ampelopsis glandulosa var. brevipedunculata, no activity in Ampelopsis aconitifolia, Vitis californica, Aspergillus niger, Aspergillus niger ATCC 1015 [Chiyonobu 1975, Adachi 1979, Takagi 1962, DeBolt 2006, Kuivanen 2017]
- idnD (P39346) (K-12 strains, idnD gene); Escherichia coli [Bausch 1998]
- VIT_16s0100g00290 (Q1PSI9) (cv. Cabernet Sauvignon); Vitis vinifera [DeBolt 2006]
Names used:
- GluE; Aspergillus niger [Kuivanen 2017]
- L-IdnDH; Vitis vinifera, Vitis californica, Ampelopsis glandulosa var. brevipedunculata [DeBolt 2006]
- L-idonate dehydrogenase; Vitis vinifera, Vitis californica, Ampelopsis glandulosa var. brevipedunculata [DeBolt 2006]

References:
[Bausch 1998] Bausch, C.; Peekhaus, N.; Utz, C.; Blais, T.; Murray, E.; Lowary, T.; Conway, T. Sequence analysis of the GntII (subsidiary) system for gluconate metabolism reveals a novel pathway for L-idonate acid catabolism in Escherichia coli (1998), J. Bacteriol., 180, 3704-3710.
[Chiyonobu 1975] Chiyonobu, T.; Shinagawa, E.; Adachi, O.; Ameyama, M. Distribution of 2-ketogluconate reductase and 5-ketogluconate reductase in acetic acid bacteria (1975), Agric. Biol. Chem., 39, 2425-2427.
[Adachi 1979] Adachi, O.; Shinagawa, E.; Matsushita, K.; Ameyama, M. Crystallization and properties of 5-keto-D-gluconate reductase from Gluconobacter suboxydans (1979), Agric. Biol. Chem., 43, 75-83.
[Takagi 1962] Takagi, Y. A new enzyme, 5-ketoglucono-idono-reductase (1962), Agric. Biol. Chem., 26, 719-720.
[DeBolt 2006] DeBolt, S.; Cook, D.R.; Ford, C.M. L-tartaric acid synthesis from vitamin C in higher plants (2006), Proc. Natl. Acad. Sci. USA, 103, 5608-5613.
[Kuivanen 2017] Kuivanen, J.; Arvas, M.; Richard, P. Clustered genes encoding 2-keto-L-gulonate reductase and L-idonate 5-dehydrogenase in the novel fungal D-glucuronic acid pathway (2017), Front. Microbiol., 8, 225 .